Pathway figure: Some metabolic and signalling circuits that intersect with glutaminase isoenzymes
Paper: Glutaminase isoforms expression switches microRNA levels and oxidative status in glioblastoma cells. Juan de los Santos-Jiménez, et al. J Biomed Sci. 2021;28:14. PMC7897386, F5

Caption: Some metabolic and signalling circuits that intersect with glutaminase isoenzymes. This network schematic representation shows both glutaminase isoenzymes, GLS and GLS2, executing a dual function. First, glutaminase is the limiting enzyme in glutaminolysis to generate glutamate from glutamine, that can be used for GSH synthesis, the most important intracellular antioxidant. Second, both isoenzymes can interact with other proteins and signalling pathways. GLS is regulated by the oncogenic transcription factor c-Myc and activates mTORC1, which is a major positive regulator of the Warburg effect. Tumour suppressor factor p53 is hampered by GLS, but stimulates GLS2. GLS2 blocks PI3K/AKT signalling pathway while interacts and stabilizes Dicer to mature several miRNAs which repress Snail favouring Warburg effect of tumour cells, and impacting oxidative status. P53 connects GLS, GLS2, microRNAs, ROS homeostasis and cancer. GLS glutaminase isoenzyme, GLS2 glutaminase 2 isoenzyme, GSH glutathione, LRH-1 nuclear receptor liver receptor homolog 1, mTORC1 mammalian target of rapamycin complex 1, PI3K/AKT phosphatidylinositol-3-kinase/protein kinase B, ROS reactive oxygen specie
